Level of organisation: Cellular
Cell type: neuron
Component: process neuron death in response to oxidative stress (GO:0036475), action increased
Upstream events: Increased intracelluar Iron accumulation
Downstream events: Neurological disorder

Name: Neuronal dysfunction
Key event 191, AOP-Wiki

Part of:
- Neuron defect induced early behavioral change (AOP 471, as key event)
- Increased LCN2/iron complex leading to neurological disorders (AOP 498, as key event)

How it is measured or detected:
Methods that have been previously reviewed and approved by a recognized authority should be included in the Overview section above. All other methods, including those well established in the published literature, should be described here. Consider the following criteria when describing each method: 1. Is the assay fit for purpose? 2. Is the assay directly or indirectly (i.e. a surrogate) related to a key event relevant to the final adverse effect in question? 3. Is the assay repeatable? 4. Is the assay reproducible?
It is possible to use several markers of neuronal cytoskeleton (e.g. : neurofimanent proteins, NF-L, -M, -H), synapses (e.g.: synaptophysin), neurotransmitters or enzymes involved in neurotransmitter synthesis (e.g.: thyrosine hydroxylase) and look for changes at the mRNA level with quantitative RT-PCR and at the protein level, with immunoblotting (ex. thyrosine hydroxylase, NF-L,-M,-H), immunocytochemistry followed by a quantification, or by enzymatic assays (e.g.: choline acetyltransferase, glutamic acid decarboxylase). Genomic, proteomic and metabolomic approaches are also suitable for a non targeted approach. All these techniques are widely used, but for a recent description in the context of neurotoxicology and neuroinflammation, see Sandström et al., 2014, von Tobel et al., 2014, Monnet-Tschudi et al., 2000).

References:
Choi WS, Abel G, Klintworth H, Flavell RA, Xia Z (2010) JNK3 mediates paraquat- and rotenone-induced dopaminergic neuron death. J Neuropathol Exp Neurol 69: 511-520
Corvino V, Marchese E, Michetti F, Geloso MC (2013) Neuroprotective strategies in hippocampal neurodegeneration induced by the neurotoxicant trimethyltin. Neurochem Res 38: 240-253
Janigro D, Costa LG (1987) Effects of trimethyltin on granule cells excitability in the in vitro rat dentate gyrus. Neurotoxicol Teratol 9: 33-38
Klintworth H, Garden G, Xia Z (2009) Rotenone and paraquat do not directly activate microglia or induce inflammatory cytokine release. Neurosci Lett 462: 1-5
Monnet-Tschudi F, Zurich MG, Honegger P (1996) Comparison of the developmental effects of two mercury compounds on glial cells and neurons in aggregate cultures of rat telencephalon. Brain Res 741: 52-59
Monnet-Tschudi F, Zurich MG, Schilter B, Costa LG, Honegger P (2000) Maturation-dependent effects of chlorpyrifos and parathion and their oxygen analogs on acetylcholinesterase and neuronal and glial markers in aggregating brain cell cultures. Toxicol Appl Pharmacol 165: 175-183
Nimmerjahn A, Kirchhoff F, Helmchen F (2005) Resting microglial cells are highly dynamic surveillants of brain parenchyma in vivo. Science 308: 1314-1318
Sandström von Tobel, J., D. Zoia, et al. (2014a). "Immediate and delayed effects of subchronic Paraquat exposure during an early differentiation stage in 3D-rat brain cell cultures." Toxicol Lett. DOI : 10.1016/j.toxlet.2014.02.001
Sanfeliu C, Sebastia J, Cristofol R, Rodriguez-Farre E (2003) Neurotoxicity of organomercurial compounds. Neurotox Res 5: 283-305
Stansfield KH, Pilsner JR, Lu Q, Wright RO, Guilarte TR (2012) Dysregulation of BDNF-TrkB signaling in developing hippocampal neurons by Pb(2+): implications for an environmental basis of neurodevelopmental disorders. Toxicol Sci 127: 277-295
von Tobel, J. S., P. Antinori, et al. (2014b). "Repeated exposure to Ochratoxin A generates a neuroinflammatory response, characterized by neurodegenerative M1 microglial phenotype." Neurotoxicology 44C: 61-70.
Xanthos DN, Sandkühler J (2014). Neurogenic neuroinflammation: inflammatory CNS reactions in response to neuronal activity. Nat Rev Neurosci. 2014 Jan;15(1):43-53.